Ligand: domoic acid
Type: natural product

Targets:
1. GluK1 [GRIK1] (agonist, full agonist, non-selective; human)
2. GluK2 [GRIK2] (agonist, full agonist, non-selective; pKi 7.7; human; PMID 8809152)
3. GluK3 [Grik3] (agonist, non-selective; pKi 8.4; rat; PMID 18578478)
4. GluK4 [GRIK4] (agonist, full agonist, non-selective; human)
5. GluK5 [GRIK5] (agonist, full agonist, non-selective; human)